Possible Mus musculus genes, matched automatically to the figure's text: Atf7, Tpp1, da

Caption: Model of TNF-α–induced telomere shortening. (A) Schematic showing the release of ATF7 and telomerase from telomeres following TNF-α treatment. (Left) ATF7 and telomerase localize to telomeres by binding to the Ku complex under unstressed conditions. In response to TNF-α treatment, ATF7 is phosphorylated and released from telomeres together with telomerase. (Right) In addition, telomerase is mainly recruited to telomeres through TPP1 (). Therefore, the role of ATF7-Ku pathway may be a relatively minor to recruit telomerase to telomeres. (B) Schematic view of the effect of TNF-α on telomere length and H3K9me3. (Left) The TNF-α treatment induces telomere shortening by a release of ATF7-telomerase. (Right) The TNF-α treatment induces a release of the ATF7-Suv39h1 complex, leading to a decrease in H3K9me3 on telomeres. This may cause telomere lengthening, because Suv39h1/2 mutations induce telomere lengthening (). These two mechanisms may work competitively.
Paper: ATF7 mediates TNF-α–induced telomere shortening. Toshio Maekawa, et al. Nucleic Acids Res. 2018 May 18;46(9):4487-4504. PMC5961373, F9
Pathway figure: TNFA–induced telomere shortening
